A biochemical reaction

[Equation]
Diacylglycerylhomoserine + 3 S-Adenosyl-L-methionine <=> Diacylglyceryl-N,N,N-trimethylhomoserine + 3 S-Adenosyl-L-homocysteine

[Compounds]
* S-Adenosyl-L-methionine (C00019, C15H22N6O5S)
* S-Adenosyl-L-homocysteine (C00021, C14H20N6O5S)
* Diacylglycerylhomoserine (C18168, C9H13NO7R2)
* Diacylglyceryl-N,N,N-trimethylhomoserine (C18169, C12H19NO7R2)

[Substrate-product pairs]
* S-Adenosyl-L-methionine / S-Adenosyl-L-homocysteine (RC00003)
* Diacylglycerylhomoserine / Diacylglyceryl-N,N,N-trimethylhomoserine (RC02308)

[Pathways]
* Glycerophospholipid metabolism (map00564)

The reaction described above: S-adenosylmethionine:diacylglycerylhomoserine N-methyltransferase (diacylglyceryl-N,N,N-trimethylhomoserine-forming)
KEGG reaction R09073

[Orthologs]
* betaine lipid synthase (BTA1, K13621)
* S-adenosylmethionine-diacylgycerolhomoserine-N-methlytransferase (btaB, K13623)

[Comment]
* S-adenosylmethionine-diacylglycerolhomoserine-N-methyltransferase
* three-step reaction
